One lipid class (a kind of Fatty amides), from SwissLipids.
SMILES: N(C(*)=O)(*)[H]

The entry described above is N-(fatty acyl)-amine.